POMGNT2: pathway-derived functional interactions
Reactome functional interaction network. Organism: Homo sapiens.

- POMGNT2 acts on [catalysis] DAG1.